gelsenicine
Mus musculus, Comparative Toxicogenomics Database, MeSH C571027

Gelsenicine results in increased phosphorylation of protein:
- Adcy1, Atp1a1, Atp1a2, Atp2a2, Atp2b1, Cacna1a, Cacna1b, Cacnb1, Cacnb4, Camk2a, Camk2d, Cdk5, Dlgap1, Erbb4, Fyn, Gphn, Grin2a, Grm1, Grm5, Gsk3b, Hcn2, Hrh1, Lmna, Mapt, Nos1, Plcb3, Ppp3ca, Ppp3cb, Prkca, Prkcg, Ptk2b, Rab3a, Rims1, Shank3, Stim1, Stxbp1, Syn1, Trhr, Tuba1b, Vcpip1, Vdac2 (PMID 34389372)
- Eif2ak3, Eif2s1 (PMID 35588915)

Gelsenicine results in increased expression of protein:
- Atf4, Bax, Ddit3 (PMID 35588915)

Gelsenicine results in decreased expression of protein:
- Bcl2, Sqstm1 (PMID 35588915)

Gelsenicine results in increased cleavage of protein:
- Casp3 (PMID 35588915)

Interactions in context:
- EIF2AK3 protein affects the reaction [gelsenicine results in increased expression of ATF4 protein] (PMID 35588915)
- N-Methylaspartate inhibits the reaction [gelsenicine results in increased phosphorylation of ATP1A1 protein] (PMID 34389372)
- N-Methylaspartate inhibits the reaction [gelsenicine results in increased phosphorylation of ATP1A2 protein] (PMID 34389372)
- N-Methylaspartate inhibits the reaction [gelsenicine results in increased phosphorylation of ATP2B1 protein] (PMID 34389372)
- N-Methylaspartate inhibits the reaction [gelsenicine results in increased phosphorylation of CACNA1A protein] (PMID 34389372)
- N-Methylaspartate inhibits the reaction [gelsenicine results in increased phosphorylation of CACNA1B protein] (PMID 34389372)
- N-Methylaspartate inhibits the reaction [gelsenicine results in increased phosphorylation of CACNB1 protein] (PMID 34389372)
- N-Methylaspartate inhibits the reaction [gelsenicine results in increased phosphorylation of CACNB4 protein] (PMID 34389372)
- EIF2AK3 protein affects the reaction [gelsenicine results in increased cleavage of CASP3 protein] (PMID 35588915)
- Sirolimus inhibits the reaction [gelsenicine results in increased cleavage of CASP3 protein] (PMID 35588915)
- N-Methylaspartate inhibits the reaction [gelsenicine results in increased phosphorylation of CDK5 protein] (PMID 34389372)
- EIF2AK3 protein affects the reaction [gelsenicine results in increased expression of DDIT3 protein] (PMID 35588915)
- N-Methylaspartate inhibits the reaction [gelsenicine results in increased phosphorylation of DLGAP1 protein] (PMID 34389372)
- EIF2AK3 protein affects the reaction [gelsenicine results in increased phosphorylation of EIF2S1 protein] (PMID 35588915)
- N-Methylaspartate inhibits the reaction [gelsenicine results in increased phosphorylation of FYN protein] (PMID 34389372)
- N-Methylaspartate inhibits the reaction [gelsenicine results in increased phosphorylation of GPHN protein] (PMID 34389372)
- N-Methylaspartate inhibits the reaction [gelsenicine results in increased phosphorylation of GSK3B protein] (PMID 34389372)
- N-Methylaspartate inhibits the reaction [gelsenicine results in increased phosphorylation of HCN2 protein] (PMID 34389372)
- N-Methylaspartate inhibits the reaction [gelsenicine results in increased phosphorylation of LMNA protein] (PMID 34389372)
- N-Methylaspartate inhibits the reaction [gelsenicine results in increased phosphorylation of MAPT protein] (PMID 34389372)
- N-Methylaspartate inhibits the reaction [gelsenicine results in increased phosphorylation of NOS1 protein] (PMID 34389372)
- N-Methylaspartate inhibits the reaction [gelsenicine results in increased phosphorylation of PRKCG protein] (PMID 34389372)
- N-Methylaspartate inhibits the reaction [gelsenicine results in increased phosphorylation of RAB3A protein] (PMID 34389372)
- N-Methylaspartate inhibits the reaction [gelsenicine results in increased phosphorylation of RIMS1 protein] (PMID 34389372)
- N-Methylaspartate inhibits the reaction [gelsenicine results in increased phosphorylation of SHANK3 protein] (PMID 34389372)
- [Sirolimus co-treated with gelsenicine] results in decreased expression of SQSTM1 protein (PMID 35588915)
- N-Methylaspartate inhibits the reaction [gelsenicine results in increased phosphorylation of STXBP1 protein] (PMID 34389372)
- N-Methylaspartate inhibits the reaction [gelsenicine results in increased phosphorylation of SYN1 protein] (PMID 34389372)
- N-Methylaspartate inhibits the reaction [gelsenicine results in increased phosphorylation of TUBA1B protein] (PMID 34389372)
- N-Methylaspartate inhibits the reaction [gelsenicine results in increased phosphorylation of VDAC2 protein] (PMID 34389372)

Effects on cell and tissue processes:
- 3-methyladenine promotes the reaction [gelsenicine results in increased apoptotic process], in Neurons, Cell Line, Tumor (PMID 35588915)
- benzyloxycarbonylvalyl-alanyl-aspartyl fluoromethyl ketone inhibits the reaction [gelsenicine results in increased apoptotic process], in Neurons, Cell Line, Tumor (PMID 35588915)
- EIF2AK3 protein affects the reaction [gelsenicine results in increased apoptotic process], in Neurons, Cell Line, Tumor (PMID 35588915)
- gelsenicine results in increased apoptotic process, in Neurons, Cell Line, Tumor (PMID 35588915)
- [gelsenicine results in increased apoptotic process] which results in decreased expression of BCL2 protein, in Neurons, Cell Line, Tumor (PMID 35588915)
- [gelsenicine results in increased apoptotic process] which results in increased cleavage of CASP3 protein, in Neurons, Cell Line, Tumor (PMID 35588915)
- [gelsenicine results in increased apoptotic process] which results in increased expression of BAX protein, in Neurons, Cell Line, Tumor (PMID 35588915)
- Sirolimus inhibits the reaction [gelsenicine results in increased apoptotic process], in Neurons, Cell Line, Tumor (PMID 35588915)
- [gelsenicine results in increased autophagy] which results in increased autophagosome, in Neurons, Cell Line, Tumor (PMID 35588915)
- gelsenicine results in increased autophagosome assembly, in Neurons, Cell Line, Tumor (PMID 35588915)
- gelsenicine results in increased autophagy, in Neurons, Cell Line, Tumor (PMID 35588915)
- [gelsenicine results in increased autophagy] which results in increased protein lipidation, in Neurons, Cell Line, Tumor (PMID 35588915)
- [gelsenicine results in decreased DNA replication] which results in decreased cell population proliferation, in Neurons, Cell Line, Tumor (PMID 35588915)
- 3-methyladenine promotes the reaction [gelsenicine results in decreased cellular metabolic process], in Neurons, Cell Line, Tumor (PMID 35588915)
- benzyloxycarbonylvalyl-alanyl-aspartyl fluoromethyl ketone inhibits the reaction [gelsenicine results in decreased cellular metabolic process], in Neurons, Cell Line, Tumor (PMID 35588915)
- EIF2AK3 protein affects the reaction [gelsenicine results in decreased cellular metabolic process], in Neurons, Cell Line, Tumor (PMID 35588915)
- gelsenicine results in decreased cellular metabolic process, in Neurons, Cell Line, Tumor (PMID 35588915)
- Sirolimus inhibits the reaction [gelsenicine results in decreased cellular metabolic process], in Neurons, Cell Line, Tumor (PMID 35588915)
- gelsenicine results in decreased DNA replication, in Neurons, Cell Line, Tumor (PMID 35588915)
- gelsenicine results in increased mitochondrial depolarization, in Neurons, Cell Line, Tumor, Mitochondria (PMID 35588915)
- 3-methyladenine inhibits the reaction [gelsenicine results in increased protein lipidation], in Neurons, Cell Line, Tumor (PMID 35588915)
- gelsenicine promotes the reaction [bafilomycin A1 results in increased protein lipidation], in Neurons, Cell Line, Tumor (PMID 35588915)
- gelsenicine results in increased protein lipidation, in Neurons, Cell Line, Tumor (PMID 35588915)
- Sirolimus promotes the reaction [gelsenicine results in increased protein lipidation], in Neurons, Cell Line, Tumor (PMID 35588915)
